ICAM2
Type: protein
Organism: Homo sapiens
Identifier: P13598
Protein name: Intercellular adhesion molecule 2

Curated causal relations that act on it:
1. ERG (Transcriptional regulator ERG) increases the expression of ICAM2 by transcriptional regulation (indirect).
  Evidence (PMID 10574717; Homo sapiens): The Ets family member Erg was found to be constitutively expressed in HUVEC, and TNF-(alpha) down-regulated Erg protein levels. Furthermore, an Erg cDNA transactivated the ICAM-2 promoter when transiently transfected into both HeLa cells and HUVEC.